Compound: Neopentalenolactone D
KEGG compound C20402

Properties:
* Formula: C15H20O4
* Exact mass: 264.1362
* Mol weight: 264.32

Reactions:
* 1-Deoxy-11-oxopentalenate + NADPH + H+ + Oxygen <=> Neopentalenolactone D + NADP+ + H2O (R10155, EC 1.14.13.171)

Pathways:
* Biosynthesis of various antibiotics (map00998)
* Biosynthesis of secondary metabolites (map01110)

Classification:
* Lipids > PR  Prenol lipids > PR01 Isoprenoids > PR0103 C15 isoprenoids (sesquiterpenes) > PR010374 Pentalenane sesquiterpenoids

Cross-references:
* PubChem: 163312139
